Cholera Toxin
Bos taurus, Comparative Toxicogenomics Database, MeSH D002772

Cholera Toxin results in decreased activity of protein:
- MYLK (PMID 9572834)

Cholera Toxin results in increased expression of mRNA:
- PENK (PMID 6330725)
